EC 2.7.1.6, galactokinase (SABIO-RK enzyme)
Other names: ATP:D-galactose 1-phosphotransferase; galactokinase (phosphorylating); ATP:D-galactose-1-phosphotransferase
Class: Transferases > Transferring phosphorous-containing groups > Phosphotransferases with an alcohol group as acceptor

Reactions measured:
- ATP + D-Galactose <-> ADP + alpha-D-Galactose 1-phosphate
- ATP + 2-Deoxy-D-galactose <-> ADP + 2-Deoxy-D-galactose 1-phosphate
- ATP + D-Galactosamine <-> ADP + D-Galactosamine 1-phosphate
- ATP + 3-Deoxy-D-galactose <-> ADP + 3-Deoxy-D-galactose 1-phosphate
- ATP + D-Fucose <-> ADP + 6-Deoxy-D-galactose 1-phosphate
- ATP + D-Glucose <-> ADP + D-Glucose 1-phosphate
- ATP + L-Altrose <-> ADP + L-Altrose 1-phosphate